EC 2.3.1.192: glycine N-phenylacetyltransferase

Reaction catalysed:
- phenylacetyl-CoA + glycine = phenylacetylglycine + CoA + H(+)
Other names: arylacetyl-CoA N-acyltransferase; arylacetyltransferase
Comments:
- Not identical with EC 2.3.1.13.
- This enzyme was purified from bovine liver mitochondria.
- L-asparagine, L-glutamine and L-arginine are alternative substrates to glycine, but have higher Km values.
Class: Transferases (EC 2.-.-.-) > Acyltransferases (EC 2.3.-.-) > Transferring groups other than amino-acyl groups (EC 2.3.1.-)
Rhea reactions: phenylacetyl-CoA + glycine = phenylacetylglycine + CoA + H(+) (RHEA:27850)

Swiss-Prot proteins (1 in 1 organisms):
- Bos taurus (Bovine): O77512
